arhgef9b (ZFIN:ZDB-GENE-030131-7745)
GO-CAM causal activity model. Organism: Danio rerio.

Annotated activities:
- arhgef9b acts causally upstream of or within filopodium assembly [mutant phenotype: PMID 25584797]
- arhgef9b acts causally upstream of or within sprouting angiogenesis [genetic interaction: PMID 25584797]